Reaction: H(+) (MNXM1) + octanal (MNXM2705) + NADPH (MNXM738702) = 2-ethylhexan-1-ol (MNXM4288) + NADP(+) (MNXM5)
Mass and charge balanced.
Compounds:
- H(+) (MNXM1; mnx:PROTON), H, charge 1, SMILES [H+]
- octanal (MNXM2705; chebi:17935), C8H16O, charge 0, SMILES CCCCCCCC=O
- NADPH (MNXM738702; chebi:57783), C21H26N7O17P3, charge -4, SMILES NC(=O)C1=CN([C@@H]2O[C@H](COP(=O)([O-])OP(=O)([O-])OC[C@H]3O[C@@H](N4C=NC5=C4N=CN=C5N)[C@H](OP(=O)([O-])[O-])[C@@H]3O)[C@@H](O)[C@H]2O)C=CC1
- 2-ethylhexan-1-ol (MNXM4288; chebi:16011), C8H18O, charge 0, SMILES CCCCC(CC)CO
- NADP(+) (MNXM5; chebi:58349), C21H25N7O17P3, charge -3, SMILES NC(=O)C1=CC=C[N+]([C@@H]2O[C@H](COP(=O)([O-])OP(=O)([O-])OC[C@H]3O[C@@H](N4C=NC5=C4N=CN=C5N)[C@H](OP(=O)([O-])[O-])[C@@H]3O)[C@@H](O)[C@H]2O)=C1

The same reaction in each source database:
- ModelSEED: NADP + 2-Ethyl-1-hexanol = NADPH + H+ + 1-Octanal

Names: alcohol dehydrogenase [NAD(P)+]; ALCOHOL-DEHYDROGENASE-NADP+-RXN.c.metaexp.2-ETHYLHEXAN-1-OL_CPD-371_NADP_NADPH; alcohol dehydrogenase [NAD(P)]; alcohol:NAD(P)+ oxidoreductase; aldehyde reductase (NADPH/NADH); retinal reductase; alcohol dehydrogenase [NAD(P)(+)]
EC numbers: 1.1.1.71 (alcohol dehydrogenase [NAD(P)(+)])
Source identifiers: ModelSEED rxn35715
MetaNetX MNXR181052
